Dibutyl Phthalate (part 4 of 7)
Rattus norvegicus, Comparative Toxicogenomics Database, MeSH D003993

- Dibutyl Phthalate promotes the reaction [Benzo(a)pyrene results in increased expression of HES1 protein] (PMID 35378083)
- [Dibutyl Phthalate co-treated with Diethylhexyl Phthalate co-treated with vinclozolin co-treated with prochloraz co-treated with procymidone co-treated with Linuron co-treated with epoxiconazole co-treated with Dichlorodiphenyl Dichloroethylene] results in increased expression of HES6 mRNA (PMID 25607892)
- [bisphenol A co-treated with Diethylhexyl Phthalate co-treated with Dibutyl Phthalate] affects the methylation of HIGD2A promoter (PMID 23359474)
- [bisphenol A co-treated with Diethylhexyl Phthalate co-treated with Dibutyl Phthalate] affects the methylation of HIGD2AL1 promoter (PMID 23359474)
- 7-methyl-5-(1-((3-(trifluoromethyl)phenyl)acetyl)-2,3-dihydro-1H-indol-5-yl)-7H-pyrrolo(2,3-d)pyrimidin-4-amine inhibits the reaction [Dibutyl Phthalate results in increased expression of HMOX1 protein] (PMID 30910607)
- Resveratrol inhibits the reaction [Dibutyl Phthalate results in decreased expression of HMOX1 protein] (PMID 33254669)
- [bisphenol A co-treated with Diethylhexyl Phthalate co-treated with Dibutyl Phthalate] affects the methylation of HNRNPDL promoter (PMID 23359474)
- [bisphenol A co-treated with Diethylhexyl Phthalate co-treated with Dibutyl Phthalate] affects the methylation of HOXB3 promoter (PMID 23359474)
- [bisphenol A co-treated with Diethylhexyl Phthalate co-treated with Dibutyl Phthalate] affects the methylation of HOXB6 promoter (PMID 23359474)
- [diethyl phthalate co-treated with Diethylhexyl Phthalate co-treated with Dibutyl Phthalate co-treated with diisononyl phthalate co-treated with diisobutyl phthalate co-treated with butylbenzyl phthalate] results in decreased expression of HOXB8 mRNA (PMID 31199487)
- [diethyl phthalate co-treated with Diethylhexyl Phthalate co-treated with Dibutyl Phthalate co-treated with diisononyl phthalate co-treated with diisobutyl phthalate co-treated with butylbenzyl phthalate] results in decreased expression of HOXD3 mRNA (PMID 31199487)
- taxifolin inhibits the reaction [Dibutyl Phthalate results in decreased expression of HSD17B3 mRNA] (PMID 32525071)
- taxifolin inhibits the reaction [Dibutyl Phthalate results in decreased expression of HSD17B3 protein] (PMID 32525071)
- [diethyl phthalate co-treated with Diethylhexyl Phthalate co-treated with Dibutyl Phthalate co-treated with diisononyl phthalate co-treated with diisobutyl phthalate co-treated with butylbenzyl phthalate] results in increased expression of HSD3B1 mRNA (PMID 35762964)
- [bisphenol A co-treated with Diethylhexyl Phthalate co-treated with Dibutyl Phthalate] affects the methylation of HSP90AB1 promoter (PMID 23359474)
- [diethyl phthalate co-treated with Diethylhexyl Phthalate co-treated with Dibutyl Phthalate co-treated with diisononyl phthalate co-treated with diisobutyl phthalate co-treated with butylbenzyl phthalate] results in decreased expression of HSPA12A mRNA (PMID 31199487)
- 4-phenylbutyric acid inhibits the reaction [Dibutyl Phthalate results in increased expression of HSPA5 protein] (PMID 26804720)
- [diethyl phthalate co-treated with Diethylhexyl Phthalate co-treated with Dibutyl Phthalate co-treated with diisononyl phthalate co-treated with diisobutyl phthalate co-treated with butylbenzyl phthalate] results in decreased expression of IDO2 mRNA (PMID 31199487)
- [Iodine co-treated with Dibutyl Phthalate] results in increased expression of IFNG protein (PMID 29385629)
- pyrazolanthrone inhibits the reaction [[Iodine co-treated with Dibutyl Phthalate] results in increased expression of IFNG protein] (PMID 29385629)
- [bisphenol A co-treated with Diethylhexyl Phthalate co-treated with Dibutyl Phthalate] affects the methylation of IGF2BP1 promoter (PMID 23359474)
- [Dibutyl Phthalate co-treated with Diethylhexyl Phthalate co-treated with vinclozolin co-treated with prochloraz co-treated with procymidone co-treated with Linuron co-treated with epoxiconazole co-treated with Dichlorodiphenyl Dichloroethylene] results in increased expression of IGF2R mRNA (PMID 25607892)
- Resveratrol inhibits the reaction [Dibutyl Phthalate results in increased expression of IL13 protein] (PMID 33254669)
- [Iodine co-treated with Dibutyl Phthalate] results in increased expression of IL17A protein (PMID 29385629)
- pyrazolanthrone inhibits the reaction [[Iodine co-treated with Dibutyl Phthalate] results in increased expression of IL17A protein] (PMID 29385629)
- [Benzo(a)pyrene co-treated with Dibutyl Phthalate] results in increased expression of IL18 mRNA (PMID 36592837)
- [Benzo(a)pyrene co-treated with Dibutyl Phthalate] results in increased expression of IL18 protein (PMID 36592837)
- [Benzo(a)pyrene co-treated with Dibutyl Phthalate] results in increased expression of IL1B mRNA (PMID 36592837)
- [Benzo(a)pyrene co-treated with Dibutyl Phthalate] results in increased expression of IL1B protein (PMID 36592837)
- [Benzo(a)pyrene co-treated with Dibutyl Phthalate] results in increased secretion of IL1B protein (PMID 20655936)
- Benzo(a)pyrene promotes the reaction [Dibutyl Phthalate results in increased expression of IL1B protein] (PMID 35378083)
- Dibutyl Phthalate promotes the reaction [Benzo(a)pyrene results in increased expression of IL1B protein] (PMID 35378083)
- [Iodine co-treated with Dibutyl Phthalate] results in increased expression of IL1B protein (PMID 29385629)
- [Nanotubes, Carbon co-treated with Dibutyl Phthalate] results in increased expression of IL1B protein (PMID 37967788)
- [Dibutyl Phthalate co-treated with Diethylhexyl Phthalate co-treated with vinclozolin co-treated with prochloraz co-treated with procymidone co-treated with Linuron co-treated with epoxiconazole co-treated with Dichlorodiphenyl Dichloroethylene] results in decreased expression of IL1RAPL1 mRNA (PMID 25607892)
- Resveratrol inhibits the reaction [Dibutyl Phthalate results in increased expression of IL4 protein] (PMID 33254669)
- [Iodine co-treated with Dibutyl Phthalate] results in increased expression of IL6 protein (PMID 29385629)
- [Nanotubes, Carbon co-treated with Dibutyl Phthalate] results in increased expression of IL6 mRNA (PMID 37967788)
- [Nanotubes, Carbon co-treated with Dibutyl Phthalate] results in increased expression of IL6 protein (PMID 37967788)
- pyrazolanthrone inhibits the reaction [[Iodine co-treated with Dibutyl Phthalate] results in increased expression of IL6 protein] (PMID 29385629)
- [bisphenol A co-treated with Diethylhexyl Phthalate co-treated with Dibutyl Phthalate] affects the methylation of ING1 promoter (PMID 23359474)
- [diethyl phthalate co-treated with Diethylhexyl Phthalate co-treated with Dibutyl Phthalate co-treated with diisononyl phthalate co-treated with butylbenzyl phthalate] results in increased expression of INSIG1 mRNA (PMID 31240115)
- [Dibutyl Phthalate co-treated with Diethylhexyl Phthalate] results in decreased expression of INSL3 (PMID 17400582)
- [diisobutyl phthalate co-treated with Dibutyl Phthalate co-treated with butylbenzyl phthalate co-treated with Diethylhexyl Phthalate co-treated with diisononyl phthalate] results in decreased expression of INSL3 mRNA (PMID 37788136)
- taxifolin inhibits the reaction [Dibutyl Phthalate results in decreased expression of INSL3 mRNA] (PMID 32525071)
- taxifolin inhibits the reaction [Dibutyl Phthalate results in decreased expression of INSL3 protein] (PMID 32525071)
- [bisphenol A co-treated with Diethylhexyl Phthalate co-treated with Dibutyl Phthalate] affects the methylation of IRX5 promoter (PMID 23359474)
- [bisphenol A co-treated with Diethylhexyl Phthalate co-treated with Dibutyl Phthalate] affects the methylation of ISCA2 promoter (PMID 23359474)
- [bisphenol A co-treated with Diethylhexyl Phthalate co-treated with Dibutyl Phthalate] affects the methylation of ITGA7 promoter (PMID 23359474)
- Ascorbic Acid inhibits the reaction [Dibutyl Phthalate results in increased expression of ITPR1 mRNA] (PMID 32028152)
- Benzo(a)pyrene promotes the reaction [Dibutyl Phthalate results in increased expression of JAG1 mRNA] (PMID 35378083)
- Benzo(a)pyrene promotes the reaction [Dibutyl Phthalate results in increased expression of JAG1 protein] (PMID 35378083)
- Dibutyl Phthalate promotes the reaction [Benzo(a)pyrene results in increased expression of JAG1 mRNA] (PMID 35378083)
- Dibutyl Phthalate promotes the reaction [Benzo(a)pyrene results in increased expression of JAG1 protein] (PMID 35378083)
- Resveratrol inhibits the reaction [Dibutyl Phthalate results in increased expression of JAK1 protein] (PMID 33254669)
- [Iodine co-treated with Dibutyl Phthalate] results in increased phosphorylation of and results in increased activity of JUN protein (PMID 29385629)
- [bisphenol A co-treated with Diethylhexyl Phthalate co-treated with Dibutyl Phthalate] affects the methylation of KCNJ2 promoter (PMID 23359474)
- [bisphenol A co-treated with Diethylhexyl Phthalate co-treated with Dibutyl Phthalate] affects the methylation of KCNN2 promoter (PMID 23359474)
- [bisphenol A co-treated with Diethylhexyl Phthalate co-treated with Dibutyl Phthalate] affects the methylation of KCNN3 promoter (PMID 23359474)
- [bisphenol A co-treated with Diethylhexyl Phthalate co-treated with Dibutyl Phthalate] affects the methylation of KDM2B promoter (PMID 23359474)
- [diethyl phthalate co-treated with Diethylhexyl Phthalate co-treated with Dibutyl Phthalate co-treated with diisononyl phthalate co-treated with diisobutyl phthalate co-treated with butylbenzyl phthalate] affects the expression of KIF5A protein (PMID 37690569)
- [diethyl phthalate co-treated with Diethylhexyl Phthalate co-treated with Dibutyl Phthalate co-treated with diisononyl phthalate co-treated with diisobutyl phthalate co-treated with butylbenzyl phthalate] results in decreased expression of KIF5A mRNA (PMID 37690569)
- [diethyl phthalate co-treated with Diethylhexyl Phthalate co-treated with Dibutyl Phthalate co-treated with diisononyl phthalate co-treated with diisobutyl phthalate co-treated with butylbenzyl phthalate] results in decreased expression of KIF5C mRNA (PMID 31199487)
- Resveratrol inhibits the reaction [Dibutyl Phthalate results in decreased expression of KIT protein] (PMID 24285609)
- [bisphenol A co-treated with Diethylhexyl Phthalate co-treated with Dibutyl Phthalate] affects the methylation of KLHDC3 promoter (PMID 23359474)
- [bisphenol A co-treated with Diethylhexyl Phthalate co-treated with Dibutyl Phthalate] affects the methylation of KLHL14 promoter (PMID 23359474)
- [diethyl phthalate co-treated with Diethylhexyl Phthalate co-treated with Dibutyl Phthalate co-treated with diisononyl phthalate co-treated with diisobutyl phthalate co-treated with butylbenzyl phthalate] results in decreased expression of L1CAM mRNA (PMID 31199487, 37690569)
- [diethyl phthalate co-treated with Diethylhexyl Phthalate co-treated with Dibutyl Phthalate co-treated with diisononyl phthalate co-treated with diisobutyl phthalate co-treated with butylbenzyl phthalate] results in increased expression of L1CAM protein (PMID 37690569)
- [diethyl phthalate co-treated with Diethylhexyl Phthalate co-treated with Dibutyl Phthalate co-treated with diisononyl phthalate co-treated with diisobutyl phthalate co-treated with butylbenzyl phthalate] results in decreased expression of LCN2 mRNA (PMID 31199487)
- [bisphenol A co-treated with Diethylhexyl Phthalate co-treated with Dibutyl Phthalate] affects the methylation of LDB1 promoter (PMID 23359474)
- [bisphenol A co-treated with Diethylhexyl Phthalate co-treated with Dibutyl Phthalate] affects the methylation of LHX4 promoter (PMID 23359474)
- [bisphenol A co-treated with Diethylhexyl Phthalate co-treated with Dibutyl Phthalate] affects the methylation of LHX6 promoter (PMID 23359474)
- Y 27632 inhibits the reaction [Dibutyl Phthalate results in increased phosphorylation of LIMK2 protein] (PMID 39151608)
- [diethyl phthalate co-treated with Diethylhexyl Phthalate co-treated with Dibutyl Phthalate co-treated with diisononyl phthalate co-treated with diisobutyl phthalate co-treated with butylbenzyl phthalate] results in decreased expression of LONRF2 mRNA (PMID 31199487)
- [bisphenol A co-treated with Diethylhexyl Phthalate co-treated with Dibutyl Phthalate] affects the methylation of LRG1 promoter (PMID 23359474)
- [diethyl phthalate co-treated with Diethylhexyl Phthalate co-treated with Dibutyl Phthalate co-treated with diisononyl phthalate co-treated with diisobutyl phthalate co-treated with butylbenzyl phthalate] results in decreased expression of LRRC4B mRNA (PMID 31199487)
- [Dibutyl Phthalate co-treated with Diethylhexyl Phthalate co-treated with vinclozolin co-treated with prochloraz co-treated with procymidone co-treated with Linuron co-treated with epoxiconazole co-treated with Dichlorodiphenyl Dichloroethylene] results in decreased expression of LRRC7 mRNA (PMID 25607892)
- [diethyl phthalate co-treated with Diethylhexyl Phthalate co-treated with Dibutyl Phthalate co-treated with diisononyl phthalate co-treated with diisobutyl phthalate co-treated with butylbenzyl phthalate] results in decreased expression of LYNX1 mRNA (PMID 31199487)
- [bisphenol A co-treated with Diethylhexyl Phthalate co-treated with Dibutyl Phthalate] affects the methylation of MAFF promoter (PMID 23359474)
- [bisphenol A co-treated with Diethylhexyl Phthalate co-treated with Dibutyl Phthalate] affects the methylation of MAGI2 promoter (PMID 23359474)
- [Dibutyl Phthalate co-treated with Diethylhexyl Phthalate co-treated with vinclozolin co-treated with prochloraz co-treated with procymidone co-treated with Linuron co-treated with epoxiconazole co-treated with Dichlorodiphenyl Dichloroethylene] results in increased expression of MAGI2 mRNA (PMID 25607892)
- 3-methyladenine inhibits the reaction [Dibutyl Phthalate results in increased cleavage of MAP1LC3B protein] (PMID 26804720)
- 4-phenylbutyric acid inhibits the reaction [Dibutyl Phthalate results in increased cleavage of MAP1LC3B protein] (PMID 26804720)
- Dibutyl Phthalate results in increased lipidation of and results in increased localization of MAP1LC3B protein (PMID 30453174)
- [diethyl phthalate co-treated with Diethylhexyl Phthalate co-treated with Dibutyl Phthalate co-treated with diisononyl phthalate co-treated with diisobutyl phthalate co-treated with butylbenzyl phthalate] results in decreased expression of MAP6 mRNA (PMID 31199487)
- [bisphenol A co-treated with Diethylhexyl Phthalate co-treated with Dibutyl Phthalate] affects the methylation of MAPK11 promoter (PMID 23359474)
- [diethyl phthalate co-treated with Diethylhexyl Phthalate co-treated with Dibutyl Phthalate co-treated with diisononyl phthalate co-treated with diisobutyl phthalate co-treated with butylbenzyl phthalate] results in decreased expression of MAPT mRNA (PMID 31199487)
- [bisphenol A co-treated with Diethylhexyl Phthalate co-treated with Dibutyl Phthalate] affects the methylation of MARF1 promoter (PMID 23359474)
- [bisphenol A co-treated with Diethylhexyl Phthalate co-treated with Dibutyl Phthalate] affects the methylation of MAT2A promoter (PMID 23359474)
- [bisphenol A co-treated with Diethylhexyl Phthalate co-treated with Dibutyl Phthalate] affects the methylation of MCOLN1 promoter (PMID 23359474)
- [Dibutyl Phthalate co-treated with Diethylhexyl Phthalate co-treated with vinclozolin co-treated with prochloraz co-treated with procymidone co-treated with Linuron co-treated with epoxiconazole co-treated with Dichlorodiphenyl Dichloroethylene] results in increased expression of MDGA2 mRNA (PMID 25607892)
- [bisphenol A co-treated with Diethylhexyl Phthalate co-treated with Dibutyl Phthalate] affects the methylation of METAP2 promoter (PMID 23359474)
- [diethyl phthalate co-treated with Diethylhexyl Phthalate co-treated with Dibutyl Phthalate co-treated with diisononyl phthalate co-treated with diisobutyl phthalate co-treated with butylbenzyl phthalate] results in increased expression of MIR141 (PMID 31199487)
- [Diethylhexyl Phthalate co-treated with diisononyl phthalate co-treated with Dibutyl Phthalate] affects the expression of MIR15B (PMID 36226823)
- [diethyl phthalate co-treated with Diethylhexyl Phthalate co-treated with Dibutyl Phthalate co-treated with diisononyl phthalate co-treated with diisobutyl phthalate co-treated with butylbenzyl phthalate] results in increased expression of MIR184 (PMID 31199487)
- [diethyl phthalate co-treated with Diethylhexyl Phthalate co-treated with Dibutyl Phthalate co-treated with diisononyl phthalate co-treated with diisobutyl phthalate co-treated with butylbenzyl phthalate] results in increased expression of MIR184 mRNA (PMID 35762964)
- Benzo(a)pyrene promotes the reaction [Dibutyl Phthalate results in decreased expression of MIR34A mRNA] (PMID 35378083)
- Dibutyl Phthalate promotes the reaction [Benzo(a)pyrene results in decreased expression of MIR34A mRNA] (PMID 35378083)
- [Diethylhexyl Phthalate co-treated with diisononyl phthalate co-treated with Dibutyl Phthalate] affects the expression of MIR34A (PMID 36226823)
- Dibutyl Phthalate results in increased expression of and results in increased phosphorylation of MLKL protein (PMID 39461407)
- [diethyl phthalate co-treated with Diethylhexyl Phthalate co-treated with Dibutyl Phthalate co-treated with diisononyl phthalate co-treated with diisobutyl phthalate co-treated with butylbenzyl phthalate] results in decreased expression of MLLT11 mRNA (PMID 31199487)
- [bisphenol A co-treated with Diethylhexyl Phthalate co-treated with Dibutyl Phthalate] affects the methylation of MMP17 promoter (PMID 23359474)
- [bisphenol A co-treated with Diethylhexyl Phthalate co-treated with Dibutyl Phthalate] affects the methylation of MORG1 promoter (PMID 23359474)
- [bisphenol A co-treated with Diethylhexyl Phthalate co-treated with Dibutyl Phthalate] affects the methylation of MRPS18B promoter (PMID 23359474)
- [bisphenol A co-treated with Diethylhexyl Phthalate co-treated with Dibutyl Phthalate] affects the methylation of NCAM2 promoter (PMID 23359474)
- [diethyl phthalate co-treated with Diethylhexyl Phthalate co-treated with Dibutyl Phthalate co-treated with diisononyl phthalate co-treated with diisobutyl phthalate co-treated with butylbenzyl phthalate] results in decreased expression of NCS1 mRNA (PMID 31199487)
- [bisphenol A co-treated with Diethylhexyl Phthalate co-treated with Dibutyl Phthalate] affects the methylation of NDRG2 promoter (PMID 23359474)
- [diethyl phthalate co-treated with Diethylhexyl Phthalate co-treated with Dibutyl Phthalate co-treated with diisononyl phthalate co-treated with diisobutyl phthalate co-treated with butylbenzyl phthalate] results in decreased expression of NDRG4 mRNA (PMID 31199487)
- [diethyl phthalate co-treated with Diethylhexyl Phthalate co-treated with Dibutyl Phthalate co-treated with diisononyl phthalate co-treated with diisobutyl phthalate co-treated with butylbenzyl phthalate] results in decreased expression of NEFH mRNA (PMID 31199487)
- [diethyl phthalate co-treated with Diethylhexyl Phthalate co-treated with Dibutyl Phthalate co-treated with diisononyl phthalate co-treated with diisobutyl phthalate co-treated with butylbenzyl phthalate] results in decreased expression of NEFL mRNA (PMID 31199487)
- [diethyl phthalate co-treated with Diethylhexyl Phthalate co-treated with Dibutyl Phthalate co-treated with diisononyl phthalate co-treated with diisobutyl phthalate co-treated with butylbenzyl phthalate] results in decreased expression of NELL1 mRNA (PMID 31199487)
- [Dibutyl Phthalate co-treated with Diethylhexyl Phthalate co-treated with vinclozolin co-treated with prochloraz co-treated with procymidone co-treated with Linuron co-treated with epoxiconazole co-treated with Dichlorodiphenyl Dichloroethylene] results in decreased expression of NF1 mRNA (PMID 25607892)
- 7-methyl-5-(1-((3-(trifluoromethyl)phenyl)acetyl)-2,3-dihydro-1H-indol-5-yl)-7H-pyrrolo(2,3-d)pyrimidin-4-amine inhibits the reaction [Dibutyl Phthalate results in increased expression of NFE2L2 protein] (PMID 30910607)
- Resveratrol inhibits the reaction [Dibutyl Phthalate affects the localization of NFE2L2 protein] (PMID 33254669)
- [diethyl phthalate co-treated with Diethylhexyl Phthalate co-treated with Dibutyl Phthalate co-treated with diisononyl phthalate co-treated with diisobutyl phthalate co-treated with butylbenzyl phthalate] results in decreased expression of NGFR mRNA (PMID 31199487)
- [Dibutyl Phthalate co-treated with Diethylhexyl Phthalate co-treated with vinclozolin co-treated with prochloraz co-treated with procymidone co-treated with Linuron co-treated with epoxiconazole co-treated with Dichlorodiphenyl Dichloroethylene] results in decreased expression of NLGN1 mRNA (PMID 25607892)
- [bisphenol A co-treated with Diethylhexyl Phthalate co-treated with Dibutyl Phthalate] affects the methylation of NLGN2 promoter (PMID 23359474)
- Dibutyl Phthalate promotes the reaction [Benzo(a)pyrene results in increased expression of NLRP3 mRNA] (PMID 36592837)
- Dibutyl Phthalate promotes the reaction [Benzo(a)pyrene results in increased expression of NLRP3 protein] (PMID 36592837)
- [bisphenol A co-treated with Diethylhexyl Phthalate co-treated with Dibutyl Phthalate] affects the methylation of NMNAT2 promoter (PMID 23359474)
- Benzo(a)pyrene promotes the reaction [Dibutyl Phthalate results in increased expression of NOS2 mRNA] (PMID 35378083)
- Benzo(a)pyrene promotes the reaction [Dibutyl Phthalate results in increased expression of NOS2 protein] (PMID 35378083)
- Dibutyl Phthalate promotes the reaction [Benzo(a)pyrene results in increased expression of NOS2 mRNA] (PMID 35378083)
- Dibutyl Phthalate promotes the reaction [Benzo(a)pyrene results in increased expression of NOS2 protein] (PMID 35378083)
- Benzo(a)pyrene promotes the reaction [Dibutyl Phthalate results in increased expression of NOTCH1 mRNA] (PMID 35378083)
- Benzo(a)pyrene promotes the reaction [Dibutyl Phthalate results in increased expression of NOTCH1 protein] (PMID 35378083)
- Dibutyl Phthalate promotes the reaction [Benzo(a)pyrene results in increased expression of NOTCH1 mRNA] (PMID 35378083)
- Dibutyl Phthalate promotes the reaction [Benzo(a)pyrene results in increased expression of NOTCH1 protein] (PMID 35378083)
- [bisphenol A co-treated with Diethylhexyl Phthalate co-treated with Dibutyl Phthalate] affects the methylation of NOTCH2 promoter (PMID 23359474)
- [Dibutyl Phthalate co-treated with Diethylhexyl Phthalate co-treated with vinclozolin co-treated with prochloraz co-treated with procymidone co-treated with Linuron co-treated with epoxiconazole co-treated with Dichlorodiphenyl Dichloroethylene] affects the expression of NOTCH2 mRNA (PMID 25607892)
- [Dibutyl Phthalate co-treated with Diethylhexyl Phthalate co-treated with vinclozolin co-treated with prochloraz co-treated with procymidone co-treated with Linuron co-treated with epoxiconazole co-treated with Dichlorodiphenyl Dichloroethylene] results in increased expression of NOTCH3 mRNA (PMID 25607892)
- [Dibutyl Phthalate co-treated with Diethylhexyl Phthalate co-treated with vinclozolin co-treated with prochloraz co-treated with procymidone co-treated with Linuron co-treated with epoxiconazole co-treated with Dichlorodiphenyl Dichloroethylene] results in decreased expression of NOTCH4 mRNA (PMID 25607892)
- [diethyl phthalate co-treated with Diethylhexyl Phthalate co-treated with Dibutyl Phthalate co-treated with diisononyl phthalate co-treated with butylbenzyl phthalate] results in decreased expression of NPC1 mRNA (PMID 31240115)
- [bisphenol A co-treated with Diethylhexyl Phthalate co-treated with Dibutyl Phthalate] affects the methylation of NPC2 promoter (PMID 23359474)
- [bisphenol A co-treated with Diethylhexyl Phthalate co-treated with Dibutyl Phthalate] affects the methylation of NPM1 promoter (PMID 23359474)
- Resveratrol inhibits the reaction [Dibutyl Phthalate results in decreased expression of NQO1 protein] (PMID 33254669)
- [Dibutyl Phthalate co-treated with Dexamethasone] results in increased expression of NR2F2 protein (PMID 22615892)
- [[Dibutyl Phthalate co-treated with Dexamethasone] results in increased expression of NR2F2 protein] which results in decreased abundance of Testosterone (PMID 22615892)
- [Dibutyl Phthalate results in increased expression of NR2F2 protein] which results in decreased abundance of Testosterone (PMID 22615892)
- [bisphenol A co-treated with Diethylhexyl Phthalate co-treated with Dibutyl Phthalate] affects the methylation of NR4A3 promoter (PMID 23359474)
- Dibutyl Phthalate inhibits the reaction [NR5A1 binds to STAR promoter] (PMID 17884934)
- Dibutyl Phthalate inhibits the reaction [NR5A1 protein binds to STAR promoter] (PMID 23358192)
- [Dibutyl Phthalate co-treated with Diethylhexyl Phthalate co-treated with vinclozolin co-treated with prochloraz co-treated with procymidone co-treated with Linuron co-treated with epoxiconazole co-treated with Dichlorodiphenyl Dichloroethylene] results in increased expression of NRCAM mRNA (PMID 25607892)
- [Dibutyl Phthalate co-treated with Diethylhexyl Phthalate co-treated with vinclozolin co-treated with prochloraz co-treated with procymidone co-treated with Linuron co-treated with epoxiconazole co-treated with Dichlorodiphenyl Dichloroethylene] results in decreased expression of NRG1 mRNA (PMID 25607892)
- [Dibutyl Phthalate co-treated with Diethylhexyl Phthalate co-treated with vinclozolin co-treated with prochloraz co-treated with procymidone co-treated with Linuron co-treated with epoxiconazole co-treated with Dichlorodiphenyl Dichloroethylene] results in increased expression of NRG1 mRNA (PMID 25607892)
- [Dibutyl Phthalate co-treated with Diethylhexyl Phthalate co-treated with vinclozolin co-treated with prochloraz co-treated with procymidone co-treated with Linuron co-treated with epoxiconazole co-treated with Dichlorodiphenyl Dichloroethylene] results in increased expression of NRXN1 mRNA (PMID 25607892)
